(2E,6E)-farnesyl-diphosphate diphosphate-lyase [cyclizing, (2E,6E)-hedycaryol-forming]
KEGG reaction R11839

[Equation]
trans,trans-Farnesyl diphosphate + H2O <=> (2E,6E)-Hedycaryol + Diphosphate

[Compounds]
  H2O (C00001, H2O)
  Diphosphate (C00013, H4P2O7)
  trans,trans-Farnesyl diphosphate (C00448, C15H28O7P2)
  (2E,6E)-Hedycaryol (C21698, C15H26O)

[Enzymes]
  (2E,6E)-hedycaryol synthase (EC 4.2.3.174)

[Cross-references]
  RHEA: 54059
